YTH1 (SGD:S000006311)
Organism: Saccharomyces cerevisiae S288C
Type: Gene Ontology causal activity model

Annotated activities:
- YTH1 has RNA binding [PMID 9224719]
- YTH1 acts in mRNA processing [PMID 10899131]
- YTH1 has zinc ion binding [PMID 30358795]
Other statements:
- YTH1 (located in cytosol) [PMID 22932476]
- YTH1 (located in nucleus) [PMID 22932476]
- YTH1 (part of mRNA cleavage and polyadenylation specificity factor complex) [PMID 12819204]